EC 1.1.1.235: 8-oxocoformycin reductase (BRENDA)
Reaction: coformycin + NADP+ = 8-Oxocoformycin + NADPH + H+
Class: Oxidoreductases > Acting on the CH-OH group of donors > With NAD+ or NADP+ as acceptor
Synonyms: 8-ketodCF reductase, 8-ketodeoxycoformycin reductase

Protein:
- Streptomyces antibioticus [Hanvey 1988]

Reaction and mechanism:
- coformycin + NADP+ = 8-oxocoformycin + NADPH + H+ (possible mechanism); Streptomyces antibioticus [Hanvey 1988]

Natural substrates and products:
- 8-ketocoformycin + NADPH <=> coformycin + NADP+ (production of the antibiotic coformycin); Streptomyces antibioticus [Hanvey 1988]
- 8-ketodeoxycoformycin + NADPH <=> 2'-deoxycoformycin + NADP+ (production of the antibiotic 2'-deoxycoformycin); Streptomyces antibioticus [Hanvey 1988]

Substrates and products:
- 8-ketocoformycin + NADPH <=> coformycin + NADP+ (stereospecifically reduces the 8-keto group of the ketonucleoside substrate to a hydroxyl group with the R configuration at C-8); Streptomyces antibioticus [Hanvey 1988]
- 8-ketodeoxycoformycin + NADPH <=> 2'-deoxycoformycin + NADP+ (stereospecifically reduces the 8-keto group of the ketonucleoside substrate to a hydroxyl group with the R configuration at C-8); Streptomyces antibioticus [Hanvey 1988]

Cofactors:
- NADH (NADPH is 25-fold higher active than NADH); Streptomyces antibioticus [Hanvey 1988]
- NADPH (B-specific with respect to NADPH, 25-fold higher activity than with NADH); Streptomyces antibioticus [Hanvey 1988]

KM:
- 0.15 mM for 8-Ketocoformycin; Streptomyces antibioticus [Hanvey 1988]
- 0.25 mM for 8-Ketodeoxycoformycin; Streptomyces antibioticus [Hanvey 1988]

pH optimum:
- 8; Streptomyces antibioticus [Hanvey 1988]

Temperature optimum:
- 25 °C; Streptomyces antibioticus [Hanvey 1988]

Temperature range:
- 55 °C (no activity); Streptomyces antibioticus [Hanvey 1988]

Purification:
- partial; Streptomyces antibioticus [Hanvey 1988]

References:
[Hanvey 1988] Hanvey, J.C.; Hawkins, E.S.; Baker, D.C.; Suhadolnik, R.J. 8-Ketodeoxycoformycin and 8-ketocoformycin as intermediates in the biosynthesis of 2-deoxycoformycin and coformycin (1988), Biochemistry, 27, 5790-5795.